Dual role of exosomes in HIV-1 transmission and immune escape
Exosomes at the crossroads of HIV-1 pathogenesis and therapeutics. Pengpeng Lu, et al. Front Immunol. 2025 Nov 20;16(NA). PMC12675381, F1

Dual role of exosomes in HIV-1 transmission and immune escape.Exosomes carry proteins, RNA, and other components that can interact with HIV-1 through the ESCRT pathway, and HIV-1 can hijack the exosome secretion pathway to deliver viral components, facilitate infection and evade immune surveillance. Exosomes are also capable of carrying viral RNA and DNA, affecting host cell gene expression and function.Figure Created with BioGDP.com
